Malonyl-CoA biosynthesis in Paraburkholderia xenovorans (strain LB400)

Class: Lipid metabolism

Sub-pathway: malonyl-CoA from acetyl-CoA
Step 1 of 1: Acetyl-coenzyme A carboxylase carboxyl transferase subunit alpha, gene accA (Bxeno_A2789), UniProt Q13X62, EC 2.1.3.15
  N(6)-carboxybiotinyl-L-lysyl-[protein] + acetyl-CoA = N(6)-biotinyl-L-lysyl-[protein] + malonyl-CoA [RHEA:54728]
  Location: Cytoplasm
  Function: Component of the acetyl coenzyme A carboxylase (ACC) complex. First, biotin carboxylase catalyzes the carboxylation of biotin on its carrier protein (BCCP) and then the CO(2) group is transferred by the carboxyltransferase to acetyl-CoA to form malonyl-CoA.
  Evidence for the pathway: by sequence model
